Ubiquitination participates in Th2 immune response
Ubiquitination regulates allergic asthma by affecting immune cells and immune responses. Zheng Jin, et al. Biochem Biophys Rep. 2025 Sep;43(NA). PMC12395987, F2

Ubiquitination participates in Th2 immune response. Allergic asthma is closely related to Th2-type immune responses. USP7 regulated the phosphorylation of STAT3, significantly influencing the secretion of IL-5 and IL-13. Deubiquitinating enzyme USP38 directly binds to JunB and removes TCR-induced polyubiquitination of JunB, maintaining the stability of JunB and promoting Th2 differentiation. Grail and Cbl-b interacted with STAT6, leading to its ubiquitination and degradation, thereby controlling the development of Th2. A20 inhibited GATA3 through IL-2-dependent mechanism, thereby alleviating Th2 immunity. Fbw7 induced GATA3 degradation through proteasome pathway, thus inhibiting Th2 cell differentiation. GS143 inhibited NF-κB activation and the expression of Th2 cytokines. MBP: myelin basic protein; ECP: eosinophil cationic protein; EPO: erythropoietin; EDN: endothelin; cysLTS: cysteinyl leukotrienes; PAF: platelet-activating factor

Possible Homo sapiens genes, matched automatically to the figure's text: CD4, AHR, MBP, EPO, GZMA, IL4R, GZMB, CD28, STAT6, JAK3, USP7, ITCH, STAT3, JUNB, GATA3, SOX12
